RHEA:66912: avenanthramide C + S-adenosyl-L-methionine = avenanthramide B + S-adenosyl-L-homocysteine + H(+)

Participants:
- avenanthramide C [avenanthramide C(1−)]: CHEBI:167577; formula C16H12NO6, charge -1; SMILES O=C(/C=C/c1ccc(O)c(O)c1)Nc1ccc(O)cc1C(=O)[O-]
- S-adenosyl-L-methionine [S-adenosyl-L-methionine zwitterion]: CHEBI:59789; formula C15H23N6O5S, charge 1; SMILES C[S+](CC[C@H]([NH3+])C(=O)[O-])C[C@H]1O[C@@H](n2cnc3c(N)ncnc32)[C@H](O)[C@@H]1O
- avenanthramide B [avenanthramide B(1−)]: CHEBI:167465; formula C17H14NO6, charge -1; SMILES COc1cc(/C=C/C(=O)Nc2ccc(O)cc2C(=O)[O-])ccc1O
- S-adenosyl-L-homocysteine [S-adenosyl-L-homocysteine zwitterion]: CHEBI:57856; formula C14H20N6O5S, charge 0; SMILES Nc1ncnc2c1ncn2[C@@H]1O[C@H](CSCC[C@H]([NH3+])C(=O)[O-])[C@@H](O)[C@H]1O
- H(+) [hydron]: CHEBI:15378; formula H, charge 1; SMILES [H+]
Reaction SMILES (left to right): O=C(/C=C/C1=CC(O)=C(O)C=C1)NC1=CC=C(O)C=C1C(=O)[O-].C[S+](CC[C@H]([NH3+])C(=O)[O-])C[C@H]1O[C@@H](N2C=NC3=C2N=CN=C3N)[C@H](O)[C@@H]1O>>COC1=C(O)C=CC(/C=C/C(=O)NC2=CC=C(O)C=C2C(=O)[O-])=C1.NC1=NC=NC2=C1N=CN2[C@@H]1O[C@H](CSCC[C@H]([NH3+])C(=O)[O-])[C@@H](O)[C@H]1O.[H+]
Status: approved, chemically balanced.
Cross-references: MetaCyc RXN-21514

Literature: PMID:31394723
